A compound

Properties:
* Formula: C5H8O2SR2

Reactions:
* this compound + NADP+ <=> Long-chain 3-oxoacyl-[acyl-carrier protein] + NADPH + H+ (R13259, EC 1.1.1.-)
* this compound <=> Long-chain trans-2-enoyl-[acyl-carrier protein] + H2O (R13260, EC 4.2.1.-)

Pathways:
* Mycolic acid biosynthesis (map00074)
* Metabolic pathways (map01100)
* Biosynthesis of secondary metabolites (map01110)

Modules:
* Meromycolic acid biosynthesis, initiation and elongation FAS II (KasA) (M00885)
* Meromycolic acid biosynthesis, initiation and elongation FAS II (KasA and KasB) (M00886)

This compound is Long-chain (3R)-3-hydroxyacyl-[acyl-carrier protein].
KEGG compound C22859
Also called: Long-chain (3R)-3-hydroxyacyl-[acp]

Comment:
* Generic compound in reaction hierarchy
* S-R = acyl-carrier protein

Cross-references:
* PubChem: 497620211
